EC 4.2.3.3: methylglyoxal synthase (BRENDA) (part 1 of 2)
Reaction: glycerone phosphate = 2-oxopropanal + phosphate
Class: Lyases > Carbon-oxygen lyases > Acting on phosphates
Synonyms: synthase, methylglyoxal, methylglyoxal synthetase, EC 4.2.99.11, MGS, methylglyoxal synthase, MgsA, msgA
BRENDA pathways: chorismate metabolism
KEGG pathways: Microbial metabolism in diverse environments; Propanoate metabolism

Protein in Thermus sp.: mgsA (B3VH91) [Mohammadi 2014a, Zareian 2012, Farsi 2012, Falahati 2013]
Substrates and products in Thermus sp.: dihydroxyacetone phosphate -> methylglyoxal + phosphate [Mohammadi 2014a, Zareian 2012, Farsi 2012, Falahati 2013]
KM in Thermus sp.: 0.67 mM for dihydroxyacetone phosphate (carrying one additional His residue between residues Arg22 and His23, Hill coefficient 1.58, pH 6.2, 60°C) [Mohammadi 2014a]; 0.83 mM for dihydroxyacetone phosphate (wild-type, Hill coefficient 2.2, pH 6.2, 60°C) [Mohammadi 2014a]; 1.45 mM for dihydroxyacetone phosphate (carrying two additional His residues between residues Arg22 and His23, Hill coefficient 2.12, pH 6.2, 60°C) [Mohammadi 2014a]; 0.21 mM for dihydroxyacetone phosphate (mutant carrying C-terminal extension YQRYLADRLK, pH 6.0, 60°C, Hill coefficient 1.5) [Zareian 2012]; 0.25 mM for dihydroxyacetone phosphate (mutant carrying C-terminal extension YQRYLADRLK C-terminal extension YQRYLADRLK plus mutation D10N, pH 6.0, 60°C, Hill coefficient 1.5) [Zareian 2012]; 0.5 mM for dihydroxyacetone phosphate (wild-type, pH 6.0, 60°C, Hill coefficient 1.5) [Zareian 2012]; 0.75 mM for dihydroxyacetone phosphate (mutant D10N, pH 6.0, 60°C, Hill coefficient 1.5) [Zareian 2012]; 0.5 mM for dihydroxyacetone phosphate (wild-type, Hill coefficient 1, pH 6.5, 60°C) [Farsi 2012, Falahati 2013]; 0.8 mM for dihydroxyacetone phosphate (wild-type, Hill coefficient 1.2, presence of 1 mM phosphate, pH 6.5, 60°C) [Farsi 2012]; 1.5 mM for dihydroxyacetone phosphate (mutant R97E, Hill coefficient 3.4, pH 6.5, 60°C) [Farsi 2012]; 1.6 mM for dihydroxyacetone phosphate (mutant R97E, Hill coefficient 3.7, presence of 1 mM phosphate, pH 6.5, 60°C) [Farsi 2012]; 1.7 mM for dihydroxyacetone phosphate (mutant DELTAR97, Hill coefficient 3.3, pH 6.5, 60°C) [Farsi 2012]; 1.7 mM for dihydroxyacetone phosphate (mutant DELTAR97, Hill coefficient 5.2, presence of 1 mM phosphate, pH 6.5, 60°C) [Farsi 2012]; 2.8 mM for dihydroxyacetone phosphate (mutant R97K, Hill coefficient 1.5, pH 6.5, 60°C) [Farsi 2012]; 3.2 mM for dihydroxyacetone phosphate (mutant R97K, Hill coefficient 1.5, presence of 1 mM phosphate, pH 6.5, 60°C) [Farsi 2012]; 0.08 mM for dihydroxyacetone phosphate (mutant S55K, Hill coefficient 1.3, pH 6.5, 60°C) [Falahati 2013]; 0.21 mM for dihydroxyacetone phosphate (mutant carrying C-terminus of Escherichia coli enzyme, Hill coefficient 0.87, pH 6.5, 60°C) [Falahati 2013]; 0.41 mM for dihydroxyacetone phosphate (mutant mutant carrying C-terminus of Escherichia coli enzyme, Hill coefficient 1.99, presence of 1.5 mM phosphate, pH 6.5, 60°C) [Falahati 2013]; 1.03 mM for dihydroxyacetone phosphate (mutant V101A, Hill coefficient 1, pH 6.5, 60°C) [Falahati 2013]; 1.17 mM for dihydroxyacetone phosphate (wild-type, Hill coefficient 1.5, presence of 1.5 mM phosphate, pH 6.5, 60°C) [Falahati 2013]
KM in Thermus sp.: 1.25 mM for dihydroxyacetone phosphate (mutant G56S, Hill coefficient 2.3, pH 6.5, 60°C) [Falahati 2013]; 1.38 mM for dihydroxyacetone phosphate (mutant S55K, Hill coefficient 1.3, presence of 1.5 mM phosphate, pH 6.5, 60°C) [Falahati 2013]; 1.44 mM for dihydroxyacetone phosphate (mutant V101I, Hill coefficient 1.44, pH 6.5, 60°C) [Falahati 2013]; 1.65 mM for dihydroxyacetone phosphate (mutant V101S, Hill coefficient 1.3, pH 6.5, 60°C) [Falahati 2013]; 1.81 mM for dihydroxyacetone phosphate (mutant V101A, Hill coefficient 1.45, presence of 1.5 mM phosphate, pH 6.5, 60°C) [Falahati 2013]; 2.4 mM for dihydroxyacetone phosphate (mutant G56A, Hill coefficient 2, pH 6.5, 60°C) [Falahati 2013]; 2.7 mM for dihydroxyacetone phosphate (mutant V101I, Hill coefficient 1.4, presence of 1.5 mM phosphate, pH 6.5, 60°C) [Falahati 2013]; 2.76 mM for dihydroxyacetone phosphate (mutant G56A, Hill coefficient 1.6, presence of 1.5 mM phosphate, pH 6.5, 60°C) [Falahati 2013]; 2.76 mM for dihydroxyacetone phosphate (mutant S55D, Hill coefficient 1, pH 6.5, 60°C) [Falahati 2013]; 2.79 mM for dihydroxyacetone phosphate (mutant R97K, Hill coefficient 1.55, pH 6.5, 60°C) [Falahati 2013]; 3.27 mM for dihydroxyacetone phosphate (mutant S55D, Hill coefficient 1.2, presence of 1.5 mM phosphate, pH 6.5, 60°C) [Falahati 2013]; 3.5 mM for dihydroxyacetone phosphate (mutant G56S, Hill coefficient 2.8, presence of 1.5 mM phosphate, pH 6.5, 60°C) [Falahati 2013]; 5.03 mM for dihydroxyacetone phosphate (mutant V101S, Hill coefficient 1.22, presence of 1.5 mM phosphate, pH 6.5, 60°C) [Falahati 2013]; 6.3 mM for dihydroxyacetone phosphate (mutant R97K, Hill coefficient 1.55, presence of 1.5 mM phosphate, pH 6.5, 60°C) [Falahati 2013]
kcat in Thermus sp.: 138 s-1 for dihydroxyacetone phosphate (carrying two additional His residues between residues Arg22 and His23, Hill coefficient 2.12, pH 6.2, 60°C) [Mohammadi 2014a]; 153 s-1 for dihydroxyacetone phosphate (carrying one additional His residue between residues Arg22 and His23, Hill coefficient 1.58, pH 6.2, 60°C) [Mohammadi 2014a]; 230 s-1 for dihydroxyacetone phosphate (wild-type, Hill coefficient 2.2, pH 6.2, 60°C) [Mohammadi 2014a]; 0.09 s-1 for dihydroxyacetone phosphate (mutant carrying C-terminal extension YQRYLADRLK C-terminal extension YQRYLADRLK plus mutation D10N, pH 6.0, 60°C, Hill coefficient 1.5) [Zareian 2012]; 0.41 s-1 for dihydroxyacetone phosphate (mutant D10N, pH 6.0, 60°C, Hill coefficient 1.5) [Zareian 2012]; 103 s-1 for dihydroxyacetone phosphate (mutant carrying C-terminal extension YQRYLADRLK, pH 6.0, 60°C, Hill coefficient 1.5) [Zareian 2012]; 326 s-1 for dihydroxyacetone phosphate (wild-type, pH 6.0, 60°C, Hill coefficient 1.5) [Zareian 2012]; 0.00025 s-1 for dihydroxyacetone phosphate (mutant DELTAR97, Hill coefficient 5.2, presence of 1 mM phosphate, pH 6.5, 60°C) [Farsi 2012]; 0.00025 s-1 for dihydroxyacetone phosphate (mutant R97E, Hill coefficient 3.7, presence of 1 mM phosphate, pH 6.5, 60°C) [Farsi 2012]; 0.0004 s-1 for dihydroxyacetone phosphate (mutant R97E, Hill coefficient 3.4, pH 6.5, 60°C) [Farsi 2012]; 0.001 s-1 for dihydroxyacetone phosphate (mutant DELTAR97, Hill coefficient 3.3, pH 6.5, 60°C) [Farsi 2012]; 0.5 s-1 for dihydroxyacetone phosphate (mutant R97K, Hill coefficient 1.5, presence of 1 mM phosphate, pH 6.5, 60°C) [Farsi 2012]; 0.7 s-1 for dihydroxyacetone phosphate (mutant R97K, Hill coefficient 1.5, pH 6.5, 60°C) [Farsi 2012]; 233 s-1 for dihydroxyacetone phosphate (wild-type, Hill coefficient 1.2, presence of 1 mM phosphate, pH 6.5, 60°C) [Farsi 2012]; 326 s-1 for dihydroxyacetone phosphate (wild-type, Hill coefficient 1, pH 6.5, 60°C) [Farsi 2012]; 0.00003 s-1 for dihydroxyacetone phosphate (mutant G56S, Hill coefficient 2.8, presence of 1.5 mM phosphate, pH 6.5, 60°C) [Falahati 2013]; 0.00005 s-1 for dihydroxyacetone phosphate (mutant G56S, Hill coefficient 2.3, pH 6.5, 60°C) [Falahati 2013]; 0.0001 s-1 for dihydroxyacetone phosphate (mutant G56A, Hill coefficient 1.6, presence of 1.5 mM phosphate, pH 6.5, 60°C) [Falahati 2013]; 0.00013 s-1 for dihydroxyacetone phosphate (mutant G56A, Hill coefficient 2, pH 6.5, 60°C) [Falahati 2013]; 0.37 s-1 for dihydroxyacetone phosphate (mutant V101I, Hill coefficient 1.4, presence of 1.5 mM phosphate, pH 6.5, 60°C) [Falahati 2013]
kcat in Thermus sp.: 0.55 s-1 for dihydroxyacetone phosphate (mutant S55K, Hill coefficient 1.3, presence of 1.5 mM phosphate, pH 6.5, 60°C) [Falahati 2013]; 0.62 s-1 for dihydroxyacetone phosphate (mutant R97K, Hill coefficient 1.55, presence of 1.5 mM phosphate, pH 6.5, 60°C) [Falahati 2013]; 0.75 s-1 for dihydroxyacetone phosphate (mutant R97K, Hill coefficient 1.55, pH 6.5, 60°C) [Falahati 2013]; 0.75 s-1 for dihydroxyacetone phosphate (mutant V101I, Hill coefficient 1.44, pH 6.5, 60°C) [Falahati 2013]; 1 s-1 for dihydroxyacetone phosphate (mutant S55K, Hill coefficient 1.3, pH 6.5, 60°C) [Falahati 2013]; 1.1 s-1 for dihydroxyacetone phosphate (mutant V101S, Hill coefficient 1.22, presence of 1.5 mM phosphate, pH 6.5, 60°C) [Falahati 2013]; 1.4 s-1 for dihydroxyacetone phosphate (mutant V101S, Hill coefficient 1.3, pH 6.5, 60°C) [Falahati 2013]; 76 s-1 for dihydroxyacetone phosphate (mutant mutant carrying C-terminus of Escherichia coli enzyme, Hill coefficient 1.99, presence of 1.5 mM phosphate, pH 6.5, 60°C) [Falahati 2013]; 100 s-1 for dihydroxyacetone phosphate (mutant carrying C-terminus of Escherichia coli enzyme, Hill coefficient 0.87, pH 6.5, 60°C) [Falahati 2013]; 220 s-1 for dihydroxyacetone phosphate (wild-type, Hill coefficient 1.5, presence of 1.5 mM phosphate, pH 6.5, 60°C) [Falahati 2013]; 240 s-1 for dihydroxyacetone phosphate (mutant V101A, Hill coefficient 1.45, presence of 1.5 mM phosphate, pH 6.5, 60°C) [Falahati 2013]; 260 s-1 for dihydroxyacetone phosphate (mutant S55D, Hill coefficient 1.2, presence of 1.5 mM phosphate, pH 6.5, 60°C) [Falahati 2013]; 300 s-1 for dihydroxyacetone phosphate (mutant S55D, Hill coefficient 1, pH 6.5, 60°C) [Falahati 2013]; 327 s-1 for dihydroxyacetone phosphate (wild-type, Hill coefficient 1, pH 6.5, 60°C) [Falahati 2013]; 338 s-1 for dihydroxyacetone phosphate (mutant V101A, Hill coefficient 1, pH 6.5, 60°C) [Falahati 2013]
kcat/KM in Thermus sp.: 95 mM-1 s-1 for dihydroxyacetone phosphate (carrying two additional His residues between residues Arg22 and His23, Hill coefficient 2.12, pH 6.2, 60°C) [Mohammadi 2014a]; 227 mM-1 s-1 for dihydroxyacetone phosphate (carrying one additional His residue between residues Arg22 and His23, Hill coefficient 1.58, pH 6.2, 60°C) [Mohammadi 2014a]; 275 mM-1 s-1 for dihydroxyacetone phosphate (wild-type, Hill coefficient 2.2, pH 6.2, 60°C) [Mohammadi 2014a]; 0.374 mM-1 s-1 for dihydroxyacetone phosphate (mutant carrying C-terminal extension YQRYLADRLK C-terminal extension YQRYLADRLK plus mutation D10N, pH 6.0, 60°C, Hill coefficient 1.5) [Zareian 2012]; 0.544 mM-1 s-1 for dihydroxyacetone phosphate (mutant D10N, pH 6.0, 60°C, Hill coefficient 1.5) [Zareian 2012]; 490 mM-1 s-1 for dihydroxyacetone phosphate (mutant carrying C-terminal extension YQRYLADRLK, pH 6.0, 60°C, Hill coefficient 1.5) [Zareian 2012]; 653 mM-1 s-1 for dihydroxyacetone phosphate (wild-type, pH 6.0, 60°C, Hill coefficient 1.5) [Zareian 2012]; 0.00015 mM-1 s-1 for dihydroxyacetone phosphate (mutant DELTAR97, Hill coefficient 5.2, presence of 1 mM phosphate, pH 6.5, 60°C) [Farsi 2012]; 0.00016 mM-1 s-1 for dihydroxyacetone phosphate (mutant R97E, Hill coefficient 3.7, presence of 1 mM phosphate, pH 6.5, 60°C) [Farsi 2012]; 0.0003 mM-1 s-1 for dihydroxyacetone phosphate (mutant R97E, Hill coefficient 3.4, pH 6.5, 60°C) [Farsi 2012]; 0.0006 mM-1 s-1 for dihydroxyacetone phosphate (mutant DELTAR97, Hill coefficient 3.3, pH 6.5, 60°C) [Farsi 2012]; 0.2 mM-1 s-1 for dihydroxyacetone phosphate (mutant R97K, Hill coefficient 1.5, presence of 1 mM phosphate, pH 6.5, 60°C) [Farsi 2012]; 0.3 mM-1 s-1 for dihydroxyacetone phosphate (mutant R97K, Hill coefficient 1.5, pH 6.5, 60°C) [Farsi 2012]; 288 mM-1 s-1 for dihydroxyacetone phosphate (wild-type, Hill coefficient 1.2, presence of 1 mM phosphate, pH 6.5, 60°C) [Farsi 2012]; 653 mM-1 s-1 for dihydroxyacetone phosphate (wild-type, Hill coefficient 1, pH 6.5, 60°C) [Farsi 2012, Falahati 2013]; 0.00004 mM-1 s-1 for dihydroxyacetone phosphate (mutant G56A, Hill coefficient 1.6, presence of 1.5 mM phosphate, pH 6.5, 60°C) [Falahati 2013]; 0.00004 mM-1 s-1 for dihydroxyacetone phosphate (mutant G56S, Hill coefficient 2.3, pH 6.5, 60°C) [Falahati 2013]; 0.00005 mM-1 s-1 for dihydroxyacetone phosphate (mutant G56A, Hill coefficient 2, pH 6.5, 60°C) [Falahati 2013]; 0.00009 mM-1 s-1 for dihydroxyacetone phosphate (mutant G56S, Hill coefficient 2.8, presence of 1.5 mM phosphate, pH 6.5, 60°C) [Falahati 2013]
kcat/KM in Thermus sp.: 0.1 mM-1 s-1 for dihydroxyacetone phosphate (mutant R97K, Hill coefficient 1.55, presence of 1.5 mM phosphate, pH 6.5, 60°C) [Falahati 2013]; 0.14 mM-1 s-1 for dihydroxyacetone phosphate (mutant V101I, Hill coefficient 1.4, presence of 1.5 mM phosphate, pH 6.5, 60°C) [Falahati 2013]; 0.22 mM-1 s-1 for dihydroxyacetone phosphate (mutant V101S, Hill coefficient 1.22, presence of 1.5 mM phosphate, pH 6.5, 60°C) [Falahati 2013]; 0.27 mM-1 s-1 for dihydroxyacetone phosphate (mutant R97K, Hill coefficient 1.55, pH 6.5, 60°C) [Falahati 2013]; 0.4 mM-1 s-1 for dihydroxyacetone phosphate (mutant S55K, Hill coefficient 1.3, presence of 1.5 mM phosphate, pH 6.5, 60°C) [Falahati 2013]; 0.52 mM-1 s-1 for dihydroxyacetone phosphate (mutant V101I, Hill coefficient 1.44, pH 6.5, 60°C) [Falahati 2013]; 0.86 mM-1 s-1 for dihydroxyacetone phosphate (mutant V101S, Hill coefficient 1.3, pH 6.5, 60°C) [Falahati 2013]; 12 mM-1 s-1 for dihydroxyacetone phosphate (mutant S55K, Hill coefficient 1.3, pH 6.5, 60°C) [Falahati 2013]; 79 mM-1 s-1 for dihydroxyacetone phosphate (mutant S55D, Hill coefficient 1.2, presence of 1.5 mM phosphate, pH 6.5, 60°C) [Falahati 2013]; 110 mM-1 s-1 for dihydroxyacetone phosphate (mutant S55D, Hill coefficient 1, pH 6.5, 60°C) [Falahati 2013]; 130 mM-1 s-1 for dihydroxyacetone phosphate (mutant V101A, Hill coefficient 1.45, presence of 1.5 mM phosphate, pH 6.5, 60°C) [Falahati 2013]; 180 mM-1 s-1 for dihydroxyacetone phosphate (mutant mutant carrying C-terminus of Escherichia coli enzyme, Hill coefficient 1.99, presence of 1.5 mM phosphate, pH 6.5, 60°C) [Falahati 2013]; 190 mM-1 s-1 for dihydroxyacetone phosphate (wild-type, Hill coefficient 1.5, presence of 1.5 mM phosphate, pH 6.5, 60°C) [Falahati 2013]; 330 mM-1 s-1 for dihydroxyacetone phosphate (mutant V101A, Hill coefficient 1, pH 6.5, 60°C) [Falahati 2013]; 490 mM-1 s-1 for dihydroxyacetone phosphate (mutant carrying C-terminus of Escherichia coli enzyme, Hill coefficient 0.87, pH 6.5, 60°C) [Falahati 2013]
Variants in Thermus sp.: a mutant carrying one additional His residue between residues Arg22 and His23 shos remarkable increase in thermostability, whereas a mutant carrying two additional His residues between residues Arg22 and His23 is very unstable. Replacing His23 in the latter mutant by Ala leads to a decrease in half-lifecompared to wild-type, but increase compared to the original mutant [Mohammadi 2014a]; D10N (almost complete loss of activity) [Zareian 2012]; mutant enzyme with C-terminal extension YQRYLADRLK to arrange a salt bridge between Arg140 and the proximal aspartate at position 10. Mutant shows an increase in Hill coefficient from 1.5 of wild-type to 1.99 and an increase in thermostability. Introduction of mutation D10N in this mutant reverts the Hill coefficient to 1.44 [Zareian 2012]; DELTAR97 (strong decrease in activity, increase in Hill coefficient from 1 of wild-type to 3.3) [Farsi 2012]; R97E (strong decrease in activity, increase in Hill coefficient from 1 of wild-type to 3.4) [Farsi 2012]; R97K (strong decrease in activity, increase in Hill coefficient from 1 of wild-type to 1.5) [Farsi 2012]; G56A (significant increase in Hill coefficient, large decrease in turnover number) [Falahati 2013]; G56S (significant increase in Hill coefficient, large decrease in turnover number) [Falahati 2013]; mutant protein carrying the C-terminal tail of Escherichia coli enzyme containing an Arg residue shows elevated cooperativity in the presence of phosphate [Falahati 2013]; R97K (mutant has lost its heterotropic cooperativity, exhibits homotropic allostery, displays significantly reduced catalytic efficiency) [Falahati 2013]; S55D (mutant has lost its allostery) [Falahati 2013]; S55K (increase in sensitivity to phosphate) [Falahati 2013]; V101A (mutant has lost its allostery) [Falahati 2013]; V101I (mutant has lost its heterotropic cooperativity, exhibits homotropic allostery, displays significantly reduced catalytic efficiency) [Falahati 2013]; V101S (mutant has lost its heterotropic cooperativity, exhibits homotropic allostery, displays significantly reduced catalytic efficiency) [Falahati 2013]
Subunits in Thermus sp.: dimer (2 * 14300, calculated, minor form. The main form is the hexamer) [Falahati 2013]; hexamer (6 * 14300, calculated, main form plus some dimer) [Falahati 2013]
Molecular weight in Thermus sp.: 14300 Da (2 * 14300, calculated, minor form. The main form is the hexamer) [Falahati 2013]; 14300 Da (6 * 14300, calculated, main form plus some dimer) [Falahati 2013]; 31000 Da (GEMMA analysis, minor peak) [Falahati 2013]; 89000 Da (GEMMA analysis, main peak) [Falahati 2013]
Thermal stability in Thermus sp.: 80 °C (wild-type, half-life 3 min, mutant with C-terminal extension YQRYLADRLK, half-life 10 min) [Zareian 2012]; 85 °C (10 min, wild-type retains 84 of initial activity, mutant R97E shows complete loss of activity) [Farsi 2012]

Protein in Escherichia coli: K 10 strain [Hopper 1971]; K 12 strain CA244 [Hopper 1972]; studied in [Summers 1977, Ferguson 1998, Altaras 1999, Tötemeyer 1998, Marks 2001, Rose 2002, Saadat 1999, Kim 2004, Niimi 2011, Clomburg 2011, Mohammadi 2014b]; isolated from human faeces [Baskaran 1989]; wild-type enzyme and mutant enzymes D71E, D71N, D101E and D101N [Saadat 1998]; mgsA (P0A731) [Saadat 2000, Marks 2004, Zhang 2002, Grabar 2006]; LY160 [Yomano 2009]
Reaction and mechanism in Escherichia coli: glycerone phosphate = 2-oxopropanal + phosphate (mechanism) [Marks 2001, Marks 2004, Rose 2002, Saadat 1999]; glycerone phosphate = 2-oxopropanal + phosphate (catalytic mechanism) [Zhang 2002]
Natural substrates and products in Escherichia coli: dihydroxyacetone phosphate -> ? (first enzyme in the reaction sequence for the conversion of dihydroxyacetone phosphate to pyruvate, may play a role in the control of glycolysis) [Hopper 1971]; dihydroxyacetone phosphate -> ? (the enzyme plays an important role in the catabolism of the triose phosphates) [Hopper 1972]; dihydroxyacetone phosphate -> ? (during elevated metabolism, the synthesis of methylglyoxal from dihydroxyacetone phosphate temporarily relieves the cells from stress caused by phosphorylated intermediates and allows the cells to grow for a limited time. If during this period the environment changes, e.g. the level of the carbon source is reduced, the cells are not only able to survive but are also able to colonize their environment) [Ferguson 1998, Tötemeyer 1998]; glycerone phosphate -> methylglyoxal + phosphate (the unregulated production of methylglyoxal appears to be due to a rapid increase in the glycolysis intermediates from ribose degradation. Such a metabolic burden may result in methylglyoxal production by methylglyoxal synthase) [Kim 2004]; dihydroxyacetone phosphate -> methylglyoxal + phosphate [Grabar 2006]; glycerone phosphate -> methylglyoxal + phosphate [Grabar 2006]
Substrates and products in Escherichia coli: dihydroxyacetone phosphate -> methylglyoxal + phosphate [Hopper 1971, Hopper 1972, Ferguson 1998, Baskaran 1989, Saadat 1998, Altaras 1999, Tötemeyer 1998, Saadat 2000, Saadat 1999, Mohammadi 2014b]; dihydroxyacetone phosphate -> methylglyoxal + phosphate (product: the true product of the enzymatic reaction is the enol form of methylglyoxal which is ketonized in solution) [Summers 1977]; enzyme is not capable of abstracting the C2 proton from glyceraldehyde phosphate, which is an absolute requirement for the function of MGS [Saadat 2000]; dihydroxyacetone phosphate -> methylglyoxal + phosphate (converts dihydrocyacetone phosphate to a cis-enediolic intermediate, then catalyses the elimination of phosphate to form the enol of methylglyoxal) [Marks 2001]; dihydroxyacetone phosphate -> methylglyoxal + phosphate (converts dihydrocyacetone phosphate to enol pyruvaldehyde, this enol then tautomerizes to methylglyoxal in solution) [Marks 2004]; dihydroxyacetone phosphate -> methylglyoxal + phosphate (intermediate is enol pyruvaldehyde is stereospecifically formed) [Rose 2002]; dihydroxyacetone phosphate -> methylglyoxal + phosphate (catalyzes the elimination reaction of DHAP, which leads to phosphate and the enol of methylglyoxal, which is subsequently tautomerized to methylglyoxal in solution) [Zhang 2002]; enzyme dos no catalyze the elimination reaction with glyceraldehyde phosphate [Zhang 2002]
Activators (+) in Escherichia coli: Phosphoglycolate (activates H98Q variant) [Marks 2004]
Inhibitors (-) in Escherichia coli: 3-phosphoglycerate [Hopper 1971, Hopper 1972]; diphosphate [Hopper 1971, Hopper 1972]; phosphate [Hopper 1971, Hopper 1972]; phosphoenolpyruvate [Hopper 1971, Hopper 1972]; arsenate [Hopper 1972]; 2-phosphoglycerate [Saadat 1998]; 2-Phosphoglycolate (inhibits) [Saadat 2000]; phosphoglycolohydroxamic acid (tight binding inhibitor, neither a strictly competitive, non-competitive, nor uncompetitive mechanism) [Marks 2001]; phosphate (acts as competitive inhibitor on the H98Q variant and as an allosteric-type inhibitor on the wild-type enzyme) [Marks 2004]; Phosphoglycolate (inhibits wild-type enzyme and activates H98Q variant) [Marks 2004]; phosphate (alosteric inhibitor) [Saadat 1999]
Ki in Escherichia coli: 0.000093 mM for phosphoglycolohydroxamic acid [Marks 2001]; 0.0000058 mM for Phosphoglycolate (pH 7, 25°C, H98N variant) [Marks 2004]; 0.000093 mM for phosphate (pH 7, 25°C, H98Q variant) [Marks 2004]
KM in Escherichia coli: 0.5 mM for dihydroxyacetone phosphate [Hopper 1971]; 0.47 mM for dihydroxyacetone phosphate [Hopper 1972]; 0.2 mM for dihydroxyacetone phosphate (wild-type enzyme) [Saadat 1998]; 0.2 mM for dihydroxyacetone phosphate (pH 7, 25°C, wild-type) [Marks 2004]; 0.26 mM for dihydroxyacetone phosphate (pH 7, 25°C, H98N mutant) [Marks 2004]; 0.6 mM for dihydroxyacetone phosphate (pH 7, 25°C, H98Q mutant, presence of phosphoglycolate) [Marks 2004]; 0.62 mM for dihydroxyacetone phosphate (pH 6, 25°C, wild-type) [Marks 2004]; 1.3 mM for dihydroxyacetone phosphate (pH 7, 25°C, H98Q mutant, absence of phosphoglycolate) [Marks 2004]; 1.35 mM for dihydroxyacetone phosphate (mutant lacking ten amino acids from C-terminal tail, Hill coefficient 1.3, pH 7.0, 60°C) [Mohammadi 2014b]; 2.74 mM for dihydroxyacetone phosphate (wild-type, Hill coefficient 1, pH 7.0, 60°C) [Mohammadi 2014b]
kcat in Escherichia coli: 220 s-1 for dihydroxyacetone phosphate (wild-type enzyme) [Saadat 1998]; 0.96 s-1 for dihydroxyacetone phosphate (pH 7, 25°C, H98Q mutant, absence of phosphoglycolate) [Marks 2004]; 4.4 s-1 for dihydroxyacetone phosphate (pH 7, 25°C, H98N mutant) [Marks 2004]; 6.08 s-1 for dihydroxyacetone phosphate (pH 7, 25°C, H98Q mutant, absence of phosphoglycolate) [Marks 2004]; 17 s-1 for dihydroxyacetone phosphate (pH 7, 25°C, H98Q mutant, presence of phosphoglycolate) [Marks 2004]; 179 s-1 for dihydroxyacetone phosphate (pH 6, 25°C, wild-type) [Marks 2004]; 220 s-1 for dihydroxyacetone phosphate (pH 7, 25°C, wild-type) [Marks 2004]; 2.1 s-1 for dihydroxyacetone phosphate (mutant lacking ten amino acids from C-terminal tail, Hill coefficient 1.3, pH 7.0, 60°C) [Mohammadi 2014b]; 23.1 s-1 for dihydroxyacetone phosphate (wild-type, Hill coefficient 1, pH 7.0, 60°C) [Mohammadi 2014b]
kcat/KM in Escherichia coli: 1.6 mM-1 s-1 for dihydroxyacetone phosphate (mutant lacking ten amino acids from C-terminal tail, Hill coefficient 1.3, pH 7.0, 60°C) [Mohammadi 2014b]; 8.4 mM-1 s-1 for dihydroxyacetone phosphate (wild-type, Hill coefficient 1, pH 7.0, 60°C) [Mohammadi 2014b]
Variants in Escherichia coli: D101E (reduced ratio of turnover-numer:Km-value by about 10000fold compared to the wild-type enzyme) [Saadat 1998]; D101N (reduced ratio of turnover-numer:Km-value by about 10000fold compared to the wild-type enzyme) [Saadat 1998]; D71E (reduced ratio of turnover-numer:Km-value by about 1000fold compared to the wild-type enzyme) [Saadat 1998]; D71N (reduced ratio of turnover-numer:Km-value by about 1000fold compared to the wild-type enzyme) [Saadat 1998]; D71N (2500fold decrease in kcat) [Marks 2001]; H98N (50fold decrease in kcat) [Marks 2004]; H98Q (250fold lower catalytic activity than wild-type enzyme, change in conformation) [Marks 2004]; mutant lacking ten amino acids from C-terminal tail shows homotropic cooperative behavior in presence of dihydroxyacetone phosphate and is not only more flexible but also less stable compared to wild-type [Mohammadi 2014b]
Subunits in Escherichia coli: tetramer (4 * 17000, SDS-PAGE) [Saadat 1998]; hexamer (homohexamer, crystallization experiments) [Marks 2001]
Molecular weight in Escherichia coli: 67000 Da (gel filtration) [Hopper 1972, Saadat 1998]; 17000 Da (4 * 17000, SDS-PAGE) [Saadat 1998]
pH optimum in Escherichia coli: 7.5 [Hopper 1972]; 6.3 (H98Q variant) [Marks 2004]; 6.8 (H98N variant) [Marks 2004]; 7.5 (wild-type enzyme) [Marks 2004]
Thermal stability in Escherichia coli: 100 °C (1 min, complete inactivation) [Hopper 1972]
Stability in Escherichia coli: dihydroxyacetone phosphate or bovine serum albumin stabilizes [Hopper 1972]; D71N mutant enzyme rapidly becomes inactive in the absence of phosphate [Marks 2001]
Crystal structure in Escherichia coli: complexed with 2-phosphoglycolate, sitting drop vapor diffusion method [Saadat 2000]; sitting drop vapor diffusion method [Marks 2001]; hanging drop vapor diffusion method [Marks 2004]; bound to formate and substiochiometric amounts of phosphate, hanging drop vapor diffusion method [Saadat 1999]
Cloning in Escherichia coli: for avoiding impurities in the lactate production the mgsA gene is deleted [Grabar 2006]
Purification in Escherichia coli: partial [Hopper 1971, Tötemeyer 1998]; 95% pure [Marks 2004]
Application in Escherichia coli: synthesis (strains in which the genes for glycerol dehydrogenase, methylglyoxal synthase or both are overexpressed produce 1,2-propanediol as a fermentation product of glucose) [Altaras 1999]; synthesis (expressing Escherichia coli mgs gene in Corynebacterium glutamicum increases 1,2-propanediol yield 100fold. Simultaneous overexpression of mgs and cgR_2242, annotated as encoding putative aldo-keto reductase, enhances 1,2-propanediol production to 24 mM) [Niimi 2011]; synthesis (engineering of a functional 1,2-propanediol pathway through a combination of overexpression of genes involved in its synthesis from the key intermediate dihydroxyacetone phosphate and the manipulation of the fermentative glycerol utilization pathway, including the overexpression of methylglyoxal synthase, glycerol dehydrogenase, and aldehyde oxidoreductase. Rreplacement of the native Escherichia coli phosphoenolpyruvate-dependent dihydroxyacetone kinase with an ATP-dependent ihydroxyacetone kinase from Citrobacter freundii allows for higher 1,2-propanediol production. Ethanol is required as co-product, and inreases in 1,2-PDO titer and yield are achieved through the disruption of the pathways for acetate and lactate production. Manipulations result in an engineered Escherichia coli strain capable of producing 5.6 g/l 1,2-propanediol, at a yield of 21.3% w/w. This strain also performs well when crude glycerol is used as the substrate) [Clomburg 2011]
Names used in Escherichia coli: methylglyoxal synthase [Grabar 2006, Yomano 2009]; msgA [Yomano 2009]

References:
[Hopper 1971] Hopper, D.J.; Cooper, R.A. The regulation of Escherichia coli methylglyoxal synthase a new control site in glycolysis (1971), FEBS Lett., 13, 213-216.
[Hopper 1972] Hopper, D.J.; Cooper, R.A. The purification and properties of Escherichia coli methylglyoxal synthase (1972), Biochem. J., 128, 321-329.
[Summers 1977] Summers, M.C.; Rose, I.A. Proton transfer reactions of methylglyoxal synthase (1977), J. Am. Chem. Soc., 99, 4475-4478.
[Ferguson 1998] Ferguson, G.P.; Tötemeyer, S.; MacLean, M.J.; Booth, I.R. Methylglyoxal production in bacteria: suicide or survival (1998), Arch. Microbiol., 170, 209-219.
[Baskaran 1989] Baskaran, S.; Rajan, D.P.; Balasubramanian, K.A. Formation of methylglyoxal by bacteria isolated from human faeces (1989), J. Med. Microbiol., 28, 211-215.
[Saadat 1998] Saadat, D.; Harrison, D.H.T. Identification of catalytic bases in the active site of Escherichia coli methylglyoxal synthase: cloning, expression, and functional characterization of conserved aspartic acid residues (1998), Biochemistry, 37, 10074-10086.
[Altaras 1999] Altaras, N.E.; Cameron, D.C. Metabolic engineering of a 1,2-propanediol pathway in Escherichia coli (1999), Appl. Environ. Microbiol., 65, 1180-1185.
[Tötemeyer 1998] Tötemeyer, S.; Booth, N.A.; Nichols, W.W.; Dunbar, B.; Booth, I.R. From famine to feast: the role of methylglyoxal production in Escherichia coli (1998), Mol. Microbiol., 27, 553-562.
[Saadat 2000] Saadat, D.; Harrison, D.H. Mirroring perfection: the structure of methylglyoxal synthase complexed with the competitive inhibitor 2-phosphoglycolate (2000), Biochemistry, 39, 2950-2960.
[Marks 2001] Marks, G.T.; Harris, T.K.; Massiah, M.A.; Mildvan, A.S.; Harrison, D.H. Mechanistic implications of methylglyoxal synthase complexed with phosphoglycolohydroxamic acid as observed by X-ray crystallography and NMR spectroscopy (2001), Biochemistry, 40, 6805-6818.
[Marks 2004] Marks, G.T.; Susler, M.; Harrison, D.H. Mutagenic studies on histidine 98 of methylglyoxal synthase: effects on mechanism and conformational change (2004), Biochemistry, 43, 3802-3813.
[Rose 2002] Rose, I.A.; Nowick, J.S. Methylglyoxal synthetase, enol-pyruvaldehyde, glutathione and the glyoxylase system (2002), J. Am. Chem. Soc., 124, 13047-13052.
[Zhang 2002] Zhang, X.; Harrison, D.H.; Cui, Q. Functional specificities of methylglyoxal synthase and triosephosphate isomerase: a combined QM/MM analysis (2002), J. Am. Chem. Soc., 124, 14871-14878.
[Saadat 1999] Saadat, D.; Harrison, D.H. The crystal structure of methylglyoxal synthase from Escherichia coli (1999), Structure Fold. Des., 7, 309-317.
[Kim 2004] Kim, I.; Kim, E.; Yoo, S.; Shin, D.; Min, B.; Song, J.; Park, C. Ribose utilization with an excess of mutarotase causes cell death due to accumulation of methylglyoxal (2004), J. Bacteriol., 186, 7229-7235.
[Grabar 2006] Grabar, T.B.; Zhou, S.; Shanmugam, K.T.; Yomano, L.P.; Ingram, L.O. Methylglyoxal bypass identified as source of chiral contamination in l(+) and d(-)-lactate fermentations by recombinant Escherichia coli (2006), Biotechnol. Lett., 28, 1527-1535.
[Yomano 2009] Yomano, L.P.; York, S.W.; Shanmugam, K.T.; Ingram, L.O. Deletion of methylglyoxal synthase gene (mgsA) increased sugar co-metabolism in ethanol-producing Escherichia coli (2009), Biotechnol. Lett., 31, 1389-1398.
[Niimi 2011] Niimi, S.; Suzuki, N.; Inui, M.; Yukawa, H. Metabolic engineering of 1,2-propanediol pathways in Corynebacterium glutamicum (2011), Appl. Microbiol. Biotechnol., 90, 1721-1729.
[Clomburg 2011] Clomburg, J.M.; Gonzalez, R. Metabolic engineering of Escherichia coli for the production of 1,2-propanediol from glycerol (2011), Biotechnol. Bioeng., 108, 867-879.
[Mohammadi 2014a] Mohammadi, M.; Kashi, M.A.; Zareian, S.; Mirshahi, M.; Khajeh, K. Remarkable improvement of methylglyoxal synthase thermostability by His-His interaction (2014), Appl. Biochem. Biotechnol., 172, 157-167.
[Zareian 2012] Zareian, S.; Khajeh, K.; Pazhang, M.; Ranjbar, B. Rationalization of allosteric pathway in Thermus sp. GH5 methylglyoxal synthase (2012), BMB Rep., 45, 748-753.
[Farsi 2012] Farsi, Z.; Pein, H.; Pazhang, M.; Zareian, S.; Ranaei-Siadat, S.O.; Khajeh, K. Conferral of allostery to Thermus sp. GH5 methylglyoxal synthase by a single mutation (2012), J. Biochem., 152, 531-538.
[Mohammadi 2014b] Mohammadi, M.; Zareian, S.; Khajeh, K. Conversion of non-allosteric methylglyoxal synthase into a homotropic allosteric enzyme by C-terminal deletion (2014), J. Mol. Catal. B, 107, 95-99.
[Falahati 2013] Falahati, H.; Pazhang, M.; Zareian, S.; Ghaemi, N.; Rofougaran, R.; Hofer, A.; Rezaie, A.; Khajeh, K. Transmitting the allosteric signal in methylglyoxal synthase (2013), Protein Eng. Des. Sel., 26, 445-452.